KRT31: pathway-derived functional interactions
Reactome functional interaction network. Organism: Homo sapiens.

- KRT31 is functionally linked, without direction, to [same complex, shared input] KRT1, KRT2, KRT3, KRT4, KRT5, KRT6A, KRT6B, KRT6C, KRT7, KRT71, KRT72, KRT73, KRT74, KRT75, KRT76, KRT77, KRT78, KRT79, KRT8, KRT80, KRT81, KRT82, KRT83, KRT84, KRT85, KRT86.